Pathway: thiamine diphosphate biosynthesis
Organism: Xanthomonas euvesicatoria pv. vesicatoria (strain 85-10) (Xanthomonas campestris pv. vesicatoria)

Class: Cofactor biosynthesis

Member: Phosphomethylpyrimidine synthase, gene thiC (XCV3575), UniProt Q3BPK7, EC 4.1.99.17
  5-amino-1-(5-phospho-beta-D-ribosyl)imidazole + S-adenosyl-L-methionine = 4-amino-2-methyl-5-(phosphooxymethyl)pyrimidine + CO + 5'-deoxyadenosine + formate + L-methionine + 3 H(+) [RHEA:24840]
  Cofactors: [4Fe-4S] cluster
  Evidence for the pathway: by sequence model
Member: Thiazole synthase, gene thiG (XCV3417), UniProt Q3BQ15, EC 2.8.1.10
  [ThiS sulfur-carrier protein]-C-terminal-Gly-aminoethanethioate + 2-iminoacetate + 1-deoxy-D-xylulose 5-phosphate = [ThiS sulfur-carrier protein]-C-terminal Gly-Gly + 2-[(2R,5Z)-2-carboxy-4-methylthiazol-5(2H)-ylidene]ethyl phosphate + 2 H2O + H(+) [RHEA:26297]
  Location: Cytoplasm
  Evidence for the pathway: by sequence model
